A human gene variant entry

Variations
- mutations; OmimVar: 159440

Networks
- IgSF CAM signaling (nt06546)

Diseases
- Charcot-Marie-Tooth disease (H00264)

Name of this variant: MPZ gain-of-function mutation
KEGG variant 4359v2, Homo sapiens
Type: Gain of function
Gene: MPZ  myelin protein P0 isoform MPZ precursor

References
- Maeda MH et al. Increased gene dosage of myelin protein zero causes Charcot-Marie-Tooth disease. Ann Neurol 71:84-92 (2012) PMID:22275255
